UDP-4-deoxy-4-formamido-beta-L-arabinose biosynthesis in Escherichia coli O1:K1 / APEC

Class: Nucleotide-sugar biosynthesis

Sub-pathway: UDP-4-deoxy-4-formamido-beta-L-arabinose from UDP-alpha-D-glucuronate
Step 1 of 3: Bifunctional polymyxin resistance protein ArnA, gene arnA (Ecok1_21530), UniProt A1ADA7, EC 2.1.2.13, 1.1.1.305
  UDP-alpha-D-glucuronate + NAD(+) = UDP-beta-L-threo-pentopyranos-4-ulose + CO2 + NADH [RHEA:24702]
  UDP-4-amino-4-deoxy-beta-L-arabinose + (6R)-10-formyltetrahydrofolate = UDP-4-deoxy-4-formamido-beta-L-arabinose + (6S)-5,6,7,8-tetrahydrofolate + H(+) [RHEA:24706]
  Evidence for the pathway: by sequence model
Step 2 of 3: UDP-4-amino-4-deoxy-L-arabinose--oxoglutarate aminotransferase, gene arnB (Ecok1_21510), UniProt A1ADA5, EC 2.6.1.87
  UDP-4-amino-4-deoxy-beta-L-arabinose + 2-oxoglutarate = UDP-beta-L-threo-pentopyranos-4-ulose + L-glutamate [RHEA:24710]
  Cofactors: pyridoxal 5'-phosphate
  Evidence for the pathway: by sequence model
Step 3 of 3: Bifunctional polymyxin resistance protein ArnA, gene arnA (Ecok1_21530), UniProt A1ADA7, EC 2.1.2.13, 1.1.1.305
  UDP-alpha-D-glucuronate + NAD(+) = UDP-beta-L-threo-pentopyranos-4-ulose + CO2 + NADH [RHEA:24702]
  UDP-4-amino-4-deoxy-beta-L-arabinose + (6R)-10-formyltetrahydrofolate = UDP-4-deoxy-4-formamido-beta-L-arabinose + (6S)-5,6,7,8-tetrahydrofolate + H(+) [RHEA:24706]
  Function: Bifunctional enzyme that catalyzes the oxidative decarboxylation of UDP-glucuronic acid (UDP-GlcUA) to UDP-4-keto-arabinose (UDP-Ara4O) and the addition of a formyl group to UDP-4-amino-4-deoxy-L-arabinose (UDP-L-Ara4N) to form UDP-L-4-formamido-arabinose (UDP-L-Ara4FN). The modified arabinose is attached to lipid A and is required for resistance to polymyxin and cationic antimicrobial peptides.
  Evidence for the pathway: by sequence model
